Relations of Homo sapiens MIR631 in Comparative Toxicogenomics Database, through Pathway Commons

MIR631 is affected by Resveratrol [PMID 20637737]; paracetamol [PMID 25092309]; progesterone [PMID 22950660].